PAICS (HGNC:8587)
GO-CAM causal activity model. Organism: Homo sapiens.

Activities:
1. activity of PAICS [PMID 27590927]
   is causally upstream of or within GMP biosynthetic process [PMID 27590927]

2. activity of PAICS [PMID 27590927]
   is causally upstream of or within 'de novo' IMP biosynthetic process [PMID 27590927]

3. activity of PAICS [PMID 27590927]
   is causally upstream of or within 'de novo' AMP biosynthetic process [PMID 27590927]

4. activity of PAICS [PMID 27590927]
   is causally upstream of or within 'de novo' XMP biosynthetic process [PMID 27590927]

5. phosphoribosylaminoimidazole carboxylase activity, enabled by PAICS [PMID 27590927]

Gene products: PAICS